ATP-binding cassette, subfamily A (ABC1), member 3
KEGG ortholog K05643
Symbol: ABCA3

Pathways:
ABC transporters (map02010)

Diseases:
Congenital pulmonary alveolar proteinosis (H01122)

Functional classification:
KEGG Orthology (KO) > Brite Hierarchies > Protein families: signaling and cellular processes > Transporters
Transporters > ABC transporters, eukaryotic type > ABCA (ABC1) subfamily > ABCA1, 2, 3, 4, 7, 12, 13 subgroups

Genes in model organisms:
Homo sapiens (human): ABCA3
Mus musculus (house mouse): Abca16, Abca3, Abca15, Abca17, Abca14
Drosophila melanogaster (fruit fly): CG1494, Abca3, CG31213, Eato, CG42816, CG6052, CG8908
Caenorhabditis elegans (nematode): abt-4
Arabidopsis thaliana (thale cress): ABCA1
Rattus norvegicus (rat): Abca17, Abca15, Abca16, Abca3, Abca14
Danio rerio (zebrafish): abca3b

Cross-references:
TC: 3.A.1.211

References:
Klugbauer N and Hofmann F. Primary structure of a novel ABC transporter with a chromosomal localization on the band encoding the multidrug resistance-associated protein. FEBS Lett 391:61-5 (1996) PMID:8706931
